NUFIP2: innate immunity interactions
Curated in InnateDB. Organism: Homo sapiens.

- BMI1 interacts with NUFIP2 (physical association). coimmunoprecipitation, epithelial cell, prostate gland, PMID 24457600; affinity chromatography technology, PMID 24457600